Pyridoxine 5'-phosphate biosynthesis in Cereibacter sphaeroides (strain ATCC 17023 / DSM 158 / JCM 6121 / CCUG 31486 / LMG 2827 / NBRC 12203 / NCIMB 8253 / ATH 2.4.1.) (Rhodobacter sphaeroides)

Class: Cofactor biosynthesis

Sub-pathway: pyridoxine 5'-phosphate from D-erythrose 4-phosphate
Step 5 of 5: Pyridoxine 5'-phosphate synthase, gene pdxJ (RHOS4_02520), UniProt Q3J5W4, EC 2.6.99.2
  3-amino-2-oxopropyl phosphate + 1-deoxy-D-xylulose 5-phosphate = pyridoxine 5'-phosphate + phosphate + 2 H2O + H(+) [RHEA:15265]
  Location: Cytoplasm
  Function: Catalyzes the complicated ring closure reaction between the two acyclic compounds 1-deoxy-D-xylulose-5-phosphate (DXP) and 3-amino-2-oxopropyl phosphate (1-amino-acetone-3-phosphate or AAP) to form pyridoxine 5'-phosphate (PNP) and inorganic phosphate.
  Evidence for the pathway: by sequence model
